Transport systems of one family in the Transporter Classification Database (Auxiliary transport proteins).

K+ channel β1a chain. Functions with Kv1.2 (Kvα1;KCNA2; TC# 1.A.1.2.10) to promote fast inactivation (Peters et al. 2009). Mediates closure of delayed rectifier potassium channels by physically obstructing the pore via its N-terminal domain and increases the speed of channel closure for other family members (Accili et al. 1998). Promotes the closure of KCNA1, KCNA2 and KCNA5 channels Accelerates the closure of heteromeric channels formed by KCNA1, KCNA2, KCNA4, KCNA5 and KCNA6. Binds NADPH as is required for efficient down-regulation of potassium channel activity (Tipparaju et al. 2007). The protein has NADPH-dependent aldoketoreductase activity, and oxidation of the bound NADPH decreases N-type inactivation of channel activity.
  Example: K+ channel subunit β1a of Homo sapiens (Q14722) [Mammals]
  Substrates: potassium(1+)
  Protein: KCNAB1 (Q14722) - Voltage-gated potassium channel subunit beta-1 - Homo sapiens (Human) - Cytoplasm
  OMIM: 601141
  PMIDs: 7499366, 7890032, 7603988, 7649300, 8938711, 14702039, 15489334, 7890764

The hyperkinetic (Hk) protein Animals Hk of Drosophila melanogaster (Q24052)
  Protein: Q24052 - Hk aka CG2287 aka CG17779 aka CG32688 - Drosophila melanogaster (Fruit fly) - 2 TMS - Cell inner membrane / Multi-pass membrane protein

Chain A, β-subunit (x-ray structure available for this protein)Animalsβ1a of Rattus norvegicus (P63144)
  Protein: Kcnab1 (P63144) - Voltage-gated potassium channel subunit beta-1 - Rattus norvegicus (Rat) - Cytoplasm
  PMIDs: 8183366, 15489334, 10477520, 16504945

General stress protein 69, GSP69. There is no evidence that this protein functions to regulate a transport system in bacteria.
  Example: GSP69 of Bacillus subtilis [Bacteria]
  Protein: yhdN (P80874) - Aldo-keto reductase YhdN - Bacillus subtilis (strain 168)
  Structures: 1PZ1
  PMIDs: 9579061, 9384377, 9298659, 15019785

Aldo/keto (NADH) reductase of 346 aas, Tas. There is no evidence that this protein functions to regulate a transport system in bacteria.
  Example: Tas of E. coli
  Protein: tas (P0A9T4) - Protein tas - Escherichia coli (strain K12)
  Structures: 1LQA

Uncharacterized oxidoreductase of 342 aas, YajO. There is no evidence that this protein functions to regulate a transport system in bacteria.
  Example: YajO of E. coli
  Protein: yajO (P77735) - 1-deoxyxylulose-5-phosphate synthase YajO - Escherichia coli (strain K12)

Oxidoreductase, YdhF, of 298 aas and 0 TMSs. Not known to be involved in transport.
  Example: YdhF of E. coli
  Protein: ydhF (P76187) - Oxidoreductase YdhF - Escherichia coli (strain K12)
  Structures: 1OG6, 1UR3

The entry described above is The Voltage-gated K+ Channel β-subunit (Kvβ) Family (TC 8.A.5).